Ligand: TGFBI
Organism: Homo sapiens
Protein name: Transforming growth factor-beta-induced protein ig-h3

Receptors in cell-cell communication lists:
1. ITGA1 (Integrin alpha-1): listed by NicheNet v2
2. ITGA3 (Integrin alpha-3): listed by NicheNet v2
3. ITGA4 (Integrin alpha-4): listed by NicheNet v2
4. ITGA5 (Integrin alpha-5): listed by NicheNet v2
5. ITGA6 (Integrin alpha-6): listed by NicheNet v2
6. ITGA7 (Integrin alpha-7): listed by NicheNet v2
7. ITGAV (Integrin alpha-V): listed by NicheNet v2
8. ITGB1 (Integrin beta-1): listed by NicheNet v2
9. ITGB3 (Integrin beta-3): listed by NicheNet v2
10. ITGB4 (Integrin beta-4): listed by NicheNet v2
11. ITGB5 (Integrin beta-5): listed by NicheNet v2
12. STAB1 (Stabilin-1): listed by ConnectomeDB2025; PMID 36325910
13. STAB2 (Stabilin-2): listed by ConnectomeDB2025; PMID 36325910